Compound: 2-O,3-Dimethylflaviolin
KEGG compound C21001

## Properties
Formula: C12H10O5
Exact mass: 234.0528
Mol weight: 234.20

## Reactions
Geranyl diphosphate + 2-O,3-Dimethylflaviolin <=> Diphosphate + 6-Linalyl-2-O,3-dimethylflaviolin (R11086, EC 2.5.1.124)
Geranyl diphosphate + 2-O,3-Dimethylflaviolin <=> Diphosphate + 7-O-Geranyl-2-O,3-dimethylflaviolin (R11087, EC 2.5.1.125)

## Classification
Lipids > PK  Polyketides > PK13 Aromatic polyketides > PK1302 Naphthalenes and naphthoquinones

## Cross-references
PubChem: 254741459
